tert-butyl-2-(6-((2-(acetylamino)-1,3-benzothiazol-4-yl)oxy)pyrimidin-4-yl)-5-(trifluoromethyl)phenylcarbamate
Rattus norvegicus, Comparative Toxicogenomics Database, MeSH C519014

Interactions in context:
- tert-butyl-2-(6-((2-(acetylamino)-1,3-benzothiazol-4-yl)oxy)pyrimidin-4-yl)-5-(trifluoromethyl)phenylcarbamate inhibits the reaction [Capsaicin results in increased activity of TRPV1 protein] (PMID 17392452)
